Caption: Metabolic pathway of sepiapterin. Abbreviations: CAR, carbonyl reductase; DHFR, dihydrofolate reductase; SPR, sepiapterin reductase; XOR, xanthine oxidoreductase
Paper: Ethnic Bridging of Sepiapterin in Chinese and Korean Populations Based on Predictions From Genetic Polymorphism of Breast Cancer Resistance Protein. Lan Gao, et al. Clin Transl Sci. 2026 Apr;19(4). PMC13088331, F1
Pathway figure: Metabolic pathway of sepiapterin
